Fxyd1 (FXYD domain-containing ion transport regulator 1)
Mus musculus, PhosphoSitePlus regulatory sites

Protein type: Cell surface; Channel, misc.; Membrane protein, integral
UniProt: Q9Z239

Modified sites with a known effect (3):
- S83 phosphorylation: EEGTFRSsIRRLSSR | function: intracellular localization | note: After stimulation with phorbol ester. | PMID 16371442
- S88 phosphorylation: RSSIRRLsSRRR___ | function: activity, induced; intracellular localization | note: Na K pump activity; After stimulation with phorbol ester. | PMID 16371442; 21957166
- S89 phosphorylation: SSIRRLSsRRR____ | function: intracellular localization | note: After stimulation with phorbol ester. | PMID 16371442
